MIB2: pathway-derived functional interactions
Reactome functional interaction network. Organism: Homo sapiens.

MIB2 acts on [catalysis, same complex, shared input] UBE2A.
MIB2 acts on and is acted on by [catalysis, same complex, shared input] RPS27A, UBA52, UBB, UBC.
MIB2 acts on and is acted on by [catalysis, same reaction, shared input] RBCK1.
MIB2 acts on and is acted on by [catalysis, shared input] BTRC, CCNF, CUL1, DTX3L, FBXL12, FBXL13, FBXL14, FBXL15, FBXL16, FBXL18, FBXL19, FBXL20, FBXL21P, FBXL22, FBXL3, FBXL4, FBXL5, FBXL7, FBXL8, FBXO10, FBXO11, FBXO15, FBXO17, FBXO2, FBXO21, FBXO22, FBXO27, FBXO30, FBXO31, FBXO32, FBXO4, FBXO40, FBXO41, FBXO44, FBXO6, FBXO7, FBXO9, FBXW10, FBXW11, FBXW12, FBXW2, FBXW4, FBXW5, FBXW7, FBXW8, FBXW9, HECTD2, HERC5, HERC6, HUWE1, LMO7, LONRF1, MYLIP, NEDD4L, RBBP6, RBX1, RLIM, RNF114, RNF115, RNF144B, RNF19A, RNF19B, RNF213, RNF217, SIAH1, SIAH2, SKP1, SKP2, SMURF2, SPSB1, TRIM21, TRIM36, TRIM69, TRIP12, UBR2, UNKL, WSB1, ZNRF1, ZNRF2.
MIB2 is functionally linked, without direction, to [same complex, same reaction, shared input] CYLD, RIPK1, TNF, TNFRSF1A, TRADD, TRAF2.
MIB2 is functionally linked, without direction, to [same complex, shared input] CFLAR, UBE2D1, UBE2D2.
MIB2 is functionally linked, without direction, to [same reaction] BIRC2, BIRC3, IKBKE, RNF31, SHARPIN, SPATA2, TBK1.